Zymomonas mobilis ZM4 (BioModels BIOMD0000001088): Aflatoxin biosynthesis
Organism: Zymomonas mobilis
1 reaction and 3 genes.
The model assigns no subsystems; reactions are grouped by the KEGG pathway of their KEGG reaction, so a group may be only a fragment of its pathway.

1. acetyl-CoA carboxylase carboxyl transferase subunit alpha AND beta  AND acetyl-CoA carboxylase, biotin carboxylase subunit (R00742), EC 6.4.1.2
   ATP; Adenosine 5'-triphosphate + Acetyl-CoA; Acetyl coenzyme A + HCO3-; Bicarbonate; Hydrogen carbonate; Acid carbonate => ADP; Adenosine 5'-diphosphate + Orthophosphate; Phosphate; Phosphoric acid; Orthophosphoric acid + Malonyl-CoA; Malonyl coenzyme A  (cytoplasm)
   Genes: Q5NPZ8 [ZMO0583] and Q5NPY2 [ZMO0599] and Q5NPK1 [ZMO0735]